MNXR177062: RXN-8060.c

Reaction: dihydrocorphinate + Acceptor = pyrrocorphinate + a reduced two electron carrier
Not balanced or not checked.
Compounds:
- dihydrocorphinate (MNXM1101291; seedM:cpd24796), C42H40N6NiO14, charge -6, SMILES C[C@@]1(CC(N)=O)C2=CC3=C(CC(=O)[O-])C(CCC(=O)[O-])=C4C=C5C(CCC(=O)[O-])=C(CC(=O)[O-])C6=C[C+]7[C@@H](CCC(=O)[O-])[C@](C)(CC(N)=O)C8=CC(=[N+]2[Ni-2](N56)(N43)N87)[C@H]1CCC(=O)[O-]
- Acceptor (MNXM8975; keggC:C00028)
- pyrrocorphinate (MNXM1101880; seedM:cpd24795), C42H36N4NiO16, charge -8, SMILES C[C@@]1(CC(=O)[O-])C2=CC3=C(CC(=O)[O-])C(CCC(=O)[O-])=C4C=C5C(CCC(=O)[O-])=C(CC(=O)[O-])C6=C[C+]7[C@@H](CCC(=O)[O-])[C@](C)(CC(=O)[O-])C8=CC(=[N+]2[Ni-2](N56)(N43)N87)[C@H]1CCC(=O)[O-]
- a reduced two electron carrier (MNXM36; metacycM:Donor-H2), H4*, charge 0, SMILES [H][*]([H])([H])[H]

The same reaction in each source database:
- ModelSEED rxn24588 (RXN-8060.c): pyrrocorphinate + Donor-H2 = Acceptor + dihydrocorphinate
